Relations of Homo sapiens MIR4453HG in Comparative Toxicogenomics Database, through Pathway Commons

MIR4453HG is affected by N,N-diethyl-m-toluamide [PMID 28991164]; acrylamide [PMID 32763439]; aflatoxin B1 [PMID 28458013]; aristolochic acid A [PMID 33212167]; bisphenol A [PMID 31715268]; fipronil [PMID 28991164]; sunitinib [PMID 31533062].